Relations of Homo sapiens SCAF11 in PhosphoSitePlus, through Pathway Commons

SCAF11 has its phosphorylation controlled by CHEK1 [PMID 18669648, 20068231, 21712546, 21851590, 21857030, 22251793 and 7 more].